RASGRP2 (RAS guanyl releasing protein 2 (calcium and DAG-regulated))
Signalling relations curated in SPIKE. Organism: Homo sapiens.

- Member of: GEFs (family)
- Upstream: MYC inhibits (-) RASGRP2 by transcription regulation. MYC putative target genes [Zeller 2006, PMID 17093053]
- Interacts with: SIRAL1 (Y2H) [PMID 16169070, 17145710]; RAP1A [PMID 14702343]; DISP3 (Y2H) [PMID 16169070, 17145710]